SynGO synapse annotation of Stau1
Organism: Mus musculus
Type: Gene Ontology causal activity model
Rationale: 2/10/2017 Pim - shRNA KD of staufen (Fig.8) negatively affects Kinesin5-dependent dendritic transport of mRNA granules that contain transcripts for synapse marker proteins such as CAMKII (Fig.1/5/8) and Arc (Fig.1). 8/2/2018 Pim - Accession Q9Z108 was determined after blast analysis of shRNA sequence 5'-(AA)GGUUGGAGGUAAAUGGAAG-3'.. Experimental description: Cells: "We cultured hippocampal neurons from E16 mouse embryos in MEM supplemented with"
Gene products: Stau1

Annotated activities:
1. activity of Stau1 [RNAi, cell-based assay, confocal microscopy, direct assay, immunodetection assay: PMID 15312650]
   part of: dendritic transport of messenger ribonucleoprotein complex (occurs in hippocampal formation) [PMID 15312650]